Results obtained with new functions dedicated to PTM analysis in immune-low versus immune-high clusters
Post-Transcriptional Modification Integration for Ligand–Receptor Cellular Network Inference. Pierre Giroux, et al. Mol Cell Proteomics. 2026 Mar;25(3). PMC12933558, F5

Results obtained with new functions dedicated to PTM analysis in immune-low versus immune-high clusters.A, selected proteins and pathways regulated by MET receptor interactions through different types of PTMs. Orange circles: PTM events, P stands for phosphorylation, Ub for ubiquitination. White circles with orange outline: dephosphorylation or less abundant phosphorylation events. Pale red: inhibited pathways. Pale blue: activated pathways. Annotated p values correspond to the ones obtained from the PTM-integrating analysis. All expression-based p values were significant (<10-13). B, selected phosphosite annotations from the PhosphoSitePlus database. MET, MET proto-oncogene, receptor tyrosine kinase; PTM, post-translational modification

Possible Homo sapiens genes, matched automatically to the figure's text: UBA52, INHBA, STAT3, SMAD4, TGFBR1, SMAD2, SRC, EEF2K, JAK2, JAK1, NEK6, PKM, PIM3, FER, MAP2K1, RET, MAPK3, MAP2K2, INSR, EGFR
